MNXR129848: reaction in the MetaNetX namespace

Reaction: L-histidine (MNXM1107769) + glycine (MNXM29) = glycyl-L-histidine (MNXM738171) + H2O (WATER)
Mass and charge balanced.
Compounds:
- L-histidine (MNXM1107769; chebi:57595), C6H9N3O2, charge 0, SMILES [NH3+][C@@H](CC1=CNC=N1)C(=O)[O-]
- glycine (MNXM29; chebi:57305), C2H5NO2, charge 0, SMILES [NH3+]CC(=O)[O-]
- glycyl-L-histidine (MNXM738171; chebi:169956), C8H12N4O3, charge 0, SMILES [NH3+]CC(=O)N[C@@H](CC1=CNC=N1)C(=O)[O-]
- H2O (WATER; mnx:WATER), H2O, charge 0, SMILES [H]O[H]
EC numbers: 3.4.13

The same reaction in each source database:
- Rhea 67376: glycyl-L-histidine + H2O = L-histidine + glycine
- SABIO-RK 10581: H2O + Gly-His = Glycine + Histidine
